Pathway figure: Working model of the interactions among Hd1, Ghd7 and DTH8 for regulating heading date and photoperiod sensitivity (PS) in rice
Paper: Strong photoperiod sensitivity is controlled by cooperation and competition among Hd1, Ghd7 and DTH8 in rice heading. Wubei Zong, et al. New Phytol. 2021 Feb;229(3):1635-1649. PMC7821112, F6

Caption: A working model of the interactions among Hd1, Ghd7 and DTH8 for regulating heading date and photoperiod sensitivity (PS) in rice. (a) In the hd1/ghd7/dth8 genotype, the basal expressions of Ehd1 and Hd3a/RFT1 are regulated by other pathways. ‘Ehd1/Hd3a/RFT1’ means that expression of these genes is regulated independently by the upstream regulator(s), or Ehd1 is first regulated and then Hd3a/RFT1 are regulated by Ehd1, or both ways. In the absence of functional Ghd7 and DTH8 alleles, Hd1 shows a primary role of promoting Hd3a/RFT1 expressions and heading under both short‐day (SD) and long‐day (LD) conditions. Ghd7 (hGd) or DTH8 (hgD) alone have weak effect on suppressing heading, mainly in LD conditions. In various combinations among the Hd1, Ghd7 and DTH8 alleles, under LD conditions Hd1 promotes Ghd7 expression and is also recruited by Ghd7 and/or DTH8 to form repressive complexes that have differently enhanced suppression effects on the Ehd1‐Hd3a/RFT1 pathway for repressing heading. In SD conditions, owing to the weakened suppression effect of Ghd7, the repressive functions of these complexes are decreased, and Hd1 competes with the complexes to promoting heading with reduced extents. The interactions of the different gene combinations (including multiple allelic variations of the genes) produce various extents of suppression and promotion effects on heading in response to different day‐lengths, and thus control different heading dates and confer various degrees of PS in rice populations. The different sizes of the marks for the proteins and promotion and repression indicate their relatively different levels of effect. Notably, the HGD working model we proposed for the PS control is based on the presence of other possibly essential factor(s) that are involved in photoperiodic flowering regulation in rice. (b) Simplified rice flowering regulatory pathways mediated commonly by Hd1 in LD and SD conditions. Other known factors related to these two pathways are omitted.
